Kynurenine and Anthranilic Acid in the Peritoneum Correlate With the Stage of Gastric Cancer Disease
Kynurenine and Anthranilic Acid in the Peritoneum Correlate With the Stage of Gastric Cancer Disease. Katarzyna Gęca, et al. Int J Tryptophan Res. 2022;15:11786469211065620. PMC8819753, F2

Kynurenine pathway activity assessed by quantification of kynurenines in peritoneal lavage washings (A), peritoneal fluid (B), and blood serum (C) obtained from patients with GC. All KP metabolites assessed in this study are in bold. The blue arrows show a positive or negative correlation of the boxed kynurenines (AA, Kyn) with TNM staging factors.Abbreviations: 3-HAAO, 3-hydroxyanthranilic acid 3,4-dioxygenase; KAT, kynurenine aminotransferase; KMO, kynurenine monooxygenase; KynA, kynureninase A; KynB, kynureninase B; QPR, quinolinate phosphoribosyl transferase.
